RHEA:29651: agmatine(in) + L-arginine(out) = agmatine(out) + L-arginine(in)

Left side:
- agmatine [agmatinium(2+)] (inside): CHEBI:58145; formula C5H16N4, charge 2; SMILES NC(=[NH2+])NCCCC[NH3+]
- L-arginine [L-argininium(1+)] (outside): CHEBI:32682; formula C6H15N4O2, charge 1; SMILES NC(=[NH2+])NCCC[C@H]([NH3+])C(=O)[O-]
Right side:
- agmatine [agmatinium(2+)] (outside): CHEBI:58145; formula C5H16N4, charge 2; SMILES NC(=[NH2+])NCCCC[NH3+]
- L-arginine [L-argininium(1+)] (inside): CHEBI:32682; formula C6H15N4O2, charge 1; SMILES NC(=[NH2+])NCCC[C@H]([NH3+])C(=O)[O-]
Reaction SMILES (left to right): NC(=[NH2+])NCCCC[NH3+].NC(=[NH2+])NCCC[C@H]([NH3+])C(=O)[O-]>>NC(=[NH2+])NCCCC[NH3+].NC(=[NH2+])NCCC[C@H]([NH3+])C(=O)[O-]
Status: approved, transport across a membrane, chemically balanced.
Cross-references: EcoCyc RXN0-2162; MetaCyc RXN0-2162

Enzymes curated in Swiss-Prot (7 proteins, 7 organisms):
- Escherichia coli (strain K12): adiC, Arginine/agmatine antiporter (P60061; physiological direction left-to-right; experimental; PMID:12867448, PMID:14594828, PMID:19578361, PMID:21368142)
- Escherichia coli O157:H7: adiC, Arginine/agmatine antiporter (P60063; physiological direction left-to-right; experimental; PMID:19478139, PMID:25136114)
- Escherichia coli O6:H1 (strain CFT073 / ATCC 700928 / UPEC): adiC, Arginine/agmatine antiporter (P60062; by similarity)
- Salmonella typhi: adiC, Arginine/agmatine antiporter (P60065; by similarity)
- Salmonella typhimurium (strain LT2 / SGSC1412 / ATCC 700720): adiC, Arginine/agmatine antiporter (P60066; curator inference; PMID:19578361)
- Shigella flexneri: adiC, Arginine/agmatine antiporter (P60064; by similarity)
- Yersinia pestis: adiC, Arginine/agmatine antiporter (Q8ZGS9; by similarity)

Literature: PMID:12867448, PMID:21368142
